Candidate Homo sapiens genes, from OCR of the figure and alias matching: IL33, ST2, STAT3, RREB1, ZEB1, ZEB2, IL11

Caption: Mechanical cue-dependent scarring. a TGF-β activates fibroblasts to transform into myofibroblasts and the latter give rise to α-SMA, endowing wound aberrant contraction force. b Epithelial-mesenchymal transition (EMT) in inflammatory environment causes fibrosis related gene expression through diverse pathways. RAS-responsive element binding protein 1 (RREB1) serves as a connector between MAPK and Smad pathways. c Inflammatory factors leak from damaged vascular endothelium; imbalance between growth and regression of neovascularization causes irregular vessel cluster; blood flow in irregular vessel produces aberrant shear stress. d Nerve damage within wound launches neurogenic inflammation where neuropeptides [calcitonin gene-related peptide (CGRP) and substance P] from nerve endings mediate harmful vascular events including abnormal vasodilation and plasm extravasation. e Neutrophiles and macrophages, as the main innate immunocytes within wound, upregulate inflammatory factors and provide fibroblasts with enduring activating signals. Created with BioRender.com. TGF-β transforming growth factor-β, α-SMA α-smooth muscle actin, ST2 suppression of tumorigenicity 2 receptor, PI3K/Akt phosphatidylinositol-3-kinase/Akt, MAPK mitogen-activated protein kinase, TFs transcriptional factors, ZEB1 zinc finger E-box binding homeobox 1, ZEB2 zinc finger E-box binding homeobox 2, IL11 interleukin-11, CTGF connective tissue growth factor, PDGF-B platelet-derived growth factor B, WISP1 Wnt1-inducible signaling pathway protein 1, NF-κB nuclear factor-κB, STAT3 signal transducer and activator or transcription 3, HIF-1α hypoxia-inducible factor-1α
Paper: Biomaterial-based mechanical regulation facilitates scarless wound healing with functional skin appendage regeneration. Ying-Ying Li, et al. Mil Med Res. 2024;11(NA). PMC10874556, F1
Pathway figure: Mechanical cue-dependent scarring
